rbp4 (ZFIN:ZDB-GENE-000210-19)
Organism: Danio rerio
Type: Gene Ontology causal activity model

Annotated activities:
- rbp4 acts causally upstream of or within liver development [mutant phenotype: PMID 17945029]
- rbp4 acts causally upstream of or within response to retinoic acid [direct assay: PMID 17945029]